Compound: 1,10-Phenanthroline
KEGG compound C00604
Also called: o-Phenanthroline

[Properties]
Formula: C12H8N2
Exact mass: 180.0687
Mol weight: 180.20

[Cross-references]
CAS: 66-71-7
PubChem: 3879
ChEBI: 44975
PDB-CCD: PHN[PDBj]
NIKKAJI: J4.844E
